Pathway figure: Peroxisome proliferator-activated receptor gamma (PPARγ) activation
Paper: Crosstalk Between Peroxisome Proliferator-Activated Receptor Gamma and the Canonical WNT/β-Catenin Pathway in Chronic Inflammation and Oxidative Stress During Carcinogenesis. Alexandre Vallée, et al. Front Immunol. 2018;9:745. PMC5908886, Figure 3
Possible Homo sapiens genes, matched automatically to the figure's text: CTNNB1, PTEN, BAD, BAX, TNF, MT-CO2

Caption: Peroxisome proliferator-activated receptor gamma (PPARγ) activation can inhibit cancer development through several mechanisms by acting on numerous target genes and pathways, such as the canonical WNT/β-catenin pathway. It also interferes with pro-inflammatory signaling by repressing nuclear factor-kappaB (NFκB) and tumor necrosis factor α (TNF-α).
